Curated chemical-gene interactions, Comparative Toxicogenomics Database
Organism: Rattus norvegicus

The compound affects the expression of mRNA:
- Nefh (PMID 22954530)

Compound: diallyl phthalate (MeSH C049098)
